One subsystem of iSBO_1134, a genome-scale metabolic model of Shigella boydii Sb227: 142 reactions and 118 genes.

1. N-acetylmuramate 6-phosphate hydrolase, EC 4.2.1.126
   N-acetylmuramate 6-phosphate + H2O -> N-Acetyl-D-glucosamine 6-phosphate + D-Lactate  (cytosol)
   Genes: yfeU [SBO_2453]

2. N-acetylglucosamine-6-phosphate deacetylase, EC 3.5.1.25
   N-Acetyl-D-glucosamine 6-phosphate + H2O -> Acetate + D-Glucosamine 6-phosphate  (cytosol)
   Genes: nagA [SBO_0539]

3. Glucosamine-6-phosphate deaminase, EC 3.5.99.6
   D-Glucosamine 6-phosphate + H2O -> D-Fructose 6-phosphate + Ammonium  (cytosol)
   Genes: nagB [SBO_0540]

4. D-fructose 6-phosphate phosphatase
   D-Fructose 6-phosphate + H2O -> D-Fructose + Phosphate  (cytosol)
   Genes: SBO_0712

5. Hexokinase (D-fructose:ATP), EC 2.7.1.1, 2.7.1.4
   ATP + D-Fructose -> ADP + D-Fructose 6-phosphate + H+  (cytosol)
   Genes: mak

6. Mannitol-1-phosphate 5-dehydrogenase, EC 1.1.1.17
   D-Mannitol 1-phosphate + NAD+ <-> D-Fructose 6-phosphate + H+ + NADH  (cytosol)
   Genes: mtlD [SBO_3598]

7. Mannose-6-phosphate isomerase, EC 5.3.1.8
   D-Mannose 6-phosphate <-> D-Fructose 6-phosphate  (cytosol)
   Genes: manA [SBO_1523]

8. Sorbitol-6-phosphate dehydrogenase, EC 1.1.1.140
   NAD+ + D-Sorbitol 6-phosphate <-> D-Fructose 6-phosphate + H+ + NADH  (cytosol)
   Genes: srlD [SBO_2813]

9. Xylose isomerase, EC 5.3.1.5
   D-Glucose <-> D-Fructose  (cytosol)
   Genes: xylA [SBO_3573]

10. N-acetylmannosamine 6-phosphate epimerase, EC 5.1.3.9
   N-Acetyl-D-mannosamine 6-phosphate <-> N-Acetyl-D-glucosamine 6-phosphate  (cytosol)
   Genes: yhcJ [SBO_3166]

11. N-Acetylneuraminate lyase, EC 4.1.3.3
   N-Acetylneuraminate -> N-Acetyl-D-mannosamine + Pyruvate  (cytosol)
   Genes: nanA [SBO_3164]

12. N-acetyl-D-mannosamine kinase, EC 2.7.1.60
   N-Acetyl-D-mannosamine + ATP -> N-Acetyl-D-mannosamine 6-phosphate + ADP + H+  (cytosol)
   Genes: yhcI [SBO_3167]

13. 2-dehydro-3-deoxy-6-phosphogalactonate aldolase, EC 4.1.2.21, 4.1.2.55
   2-Dehydro-3-deoxy-D-galactonate 6-phosphate <-> Glyceraldehyde 3-phosphate + Pyruvate  (cytosol)

14. Arabinose-5-phosphate isomerase, EC 5.3.1.13
   D-Ribulose 5-phosphate <-> D-Arabinose 5-phosphate  (cytosol)
   Genes: yrbH [SBO_3185] or gutQ [SBO_2810]

15. Alpha-amylase
   1,4-alpha-D-glucan -> Maltohexaose  (cytosol)
   Genes: amyA [SBO_1079]

16. Amylomaltase (maltohexaose), EC 2.4.1.25
   Maltose + Maltohexaose -> D-Glucose + Maltoheptaose  (cytosol)
   Genes: malQ [SBO_3405]

17. D-glucose O-acetyltransferase, EC 2.3.1.79
   Acetyl-CoA + D-Glucose <-> 6-Acetyl-D-glucose + CoA  (cytosol)
   Genes: ylaD [SBO_0359]

18. Maltodextrin phosphorylase (maltoheptaose), EC 2.4.1.1
   Maltoheptaose + Phosphate <-> D-Glucose 1-phosphate + Maltohexaose  (cytosol)
   Genes: malP [SBO_3406]

19. Maltodextrin phosphorylase (maltopentaose), EC 2.4.1.1
   Maltopentaose + Phosphate <-> D-Glucose 1-phosphate + Maltotetraose  (cytosol)
   Genes: malP [SBO_3406]

20. Maltodextrin phosphorylase (maltohexaose), EC 2.4.1.1
   Maltohexaose + Phosphate <-> D-Glucose 1-phosphate + Maltopentaose  (cytosol)
   Genes: malP [SBO_3406]

21. Phosphoglucomutase, EC 5.4.2.2, 5.4.2.8, 5.4.2.5
   D-Glucose 1-phosphate <-> D-Glucose 6-phosphate  (cytosol)
   Genes: yqaB [SBO_2827] or pgm [SBO_0550]

22. Fructoselysine phosphate deglycase
   Fructoselysine Phosphate + H2O <-> D-Glucose 6-phosphate + L-Lysine  (cytosol)
   Genes: yhfN [SBO_3359]

23. UDPglucose--hexose-1-phosphate uridylyltransferase, EC 2.7.7.12
   Alpha-D-Galactose 1-phosphate + UDPglucose <-> D-Glucose 1-phosphate + UDPgalactose  (cytosol)
   Genes: galT [SBO_0613]

24. UDPglucose 4-epimerase, EC 5.1.3.2
   UDPglucose <-> UDPgalactose  (cytosol)
   Genes: galE [SBO_0614]

25. Amylomaltase (maltopentaose), EC 2.4.1.25
   Maltose + Maltopentaose -> D-Glucose + Maltohexaose  (cytosol)
   Genes: malQ [SBO_3405]

26. Amylomaltase (maltotetraose), EC 2.4.1.25
   Maltose + Maltotetraose -> D-Glucose + Maltopentaose  (cytosol)
   Genes: malQ [SBO_3405]

27. Alpha-amylase (periplasm)
   1,4-alpha-D-glucan -> Maltohexaose  (periplasm)
   Genes: malS [SBO_3579]

28. Arbutin 6-phosphate glucohydrolase, EC 3.2.1.86
   Arbutin 6-phosphate + H2O -> D-Glucose 6-phosphate + Hydroquinone  (cytosol)
   Genes: bglA [SBO_3091]

29. Adenosine hydrolase, EC 3.2.2.8, 3.2.2.7, 3.2.2.1
   Adenosine + H2O -> Adenine + D-Ribose  (cytosol)
   Genes: yaaF [SBO_0029]

30. Ribokinase, EC 2.7.1.15
   ATP + D-Ribose -> ADP + H+ + Alpha-D-Ribose 5-phosphate  (cytosol)
   Genes: rbsK [SBO_3766]

31. Phosphopentomutase, EC 5.4.2.7, 5.4.2.2
   Alpha-D-Ribose 1-phosphate <-> Alpha-D-Ribose 5-phosphate  (cytosol)
   Genes: yhfW [SBO_3367] or deoB [SBO_4445]

32. Ribose 5-phosphate phosphatase
   H2O + Alpha-D-Ribose 5-phosphate -> Phosphate + D-Ribose  (cytosol)
   Genes: SBO_0712

33. Amylomaltase (maltotriose), EC 2.4.1.25
   Maltose + Maltotriose -> D-Glucose + Maltotetraose  (cytosol)
   Genes: malQ [SBO_3405]

34. L-arabinose isomerase, EC 5.3.1.4, 5.3.1.5
   L-Arabinose <-> L-Ribulose  (cytosol)
   Genes: araA [SBO_0049]

35. L-ribulokinase (L-ribulose), EC 2.7.1.16
   ATP + L-Ribulose -> ADP + H+ + L-Ribulose 5-phosphate  (cytosol)
   Genes: araB [SBO_0050]

36. L-ribulose-phosphate 4-epimerase, EC 5.1.3.4
   L-Ribulose 5-phosphate <-> D-Xylulose 5-phosphate  (cytosol)
   Genes: ulaF or araD [SBO_0048]

37. Aldehyde dehydrogenase (propanal, NADP)
   H2O + NADP+ + Propanal -> 2 H+ + NADPH + Propionate (n-C3:0)  (cytosol)
   Genes: aldB [SBO_3588]

38. Propionate kinase, EC 2.7.2.15
   ADP + Propanoyl phosphate <-> ATP + Propionate (n-C3:0)  (cytosol)
   Genes: tdcD [SBO_2980]

39. Aldehyde dehydrogenase (butanal, NAD)
   Butanal + H2O + NAD+ -> Butyrate (n-C4:0) + 2 H+ + NADH  (cytosol)

40. L-ascorbate 6-phosphate lactonase, EC 3.1.1.-
   L-ascorbate-6-phosphate + H2O -> 3-keto-L-gulonate-6-phosphate + H+  (cytosol)
   Genes: yjfR [SBO_4263]

41. 3-keto-L-gulonate 6-phosphate decarboxylase, EC 4.1.1.85
   3-keto-L-gulonate-6-phosphate + H+ -> CO2 + L-Xylulose 5-phosphate  (cytosol)
   Genes: sgaH [SBO_4259]

42. L-xylulose 5-phosphate 3-epimerase, EC 5.-.-.-, 5.1.3.22
   L-Xylulose 5-phosphate -> L-Ribulose 5-phosphate  (cytosol)
   Genes: sgaU [SBO_4258]

43. 2,3-dihydroxycinnamate dehydrogenase, EC 1.3.1.87
   Cis-3-(3-carboxyethenyl)-3,5-cyclohexadiene-1,2-diol + NAD+ -> 2,3-dihydroxicinnamic acid + H+ + NADH  (cytosol)
   Genes: hcaB [SBO_2565]

44. 2,3-dihydroxyphenylpropionate dehydrogenase, EC 1.3.1.87
   Cis-3-(3-carboxyethyl)-3,5-cyclohexadiene-1,2-diol + NAD+ -> 3-(2,3-Dihydroxyphenyl)propanoate + H+ + NADH  (cytosol)
   Genes: hcaB [SBO_2565]

45. Dihydropteridine reductase, EC 1.5.1.34
   6,7-Dihydropteridine + 3 H+ + NADPH -> NADP+ + 5,6,7,8-tetrahydropteridine  (cytosol)
   Genes: nfnB [SBO_0439] Closed in the default model.

46. Dihydropteridine reductase (NADH), EC 1.5.1.34
   6,7-Dihydropteridine + 3 H+ + NADH -> NAD+ + 5,6,7,8-tetrahydropteridine  (cytosol)
   Genes: nfnB [SBO_0439] Closed in the default model.

47. 2,5-diketo-D-gluconate reductase
   2,5-diketo-D-gluconate + H+ + NADPH -> 2-Dehydro-L-gulonate + NADP+  (cytosol)
   Genes: yafB [SBO_0196] or yqhE [SBO_3006]

48. 2-Dehydro-L-gulonate reductase to gluconate (NADH)
   2-Dehydro-L-gulonate + H+ + NADH -> D-Gluconate + NAD+  (cytosol)
   Genes: yiaE [SBO_3555]

49. Gluconokinase, EC 2.7.1.12
   ATP + D-Gluconate -> 6-Phospho-D-gluconate + ADP + H+  (cytosol)
   Genes: gntK [SBO_3434]

50. 2-Dehydro-L-gulonate reductase to gluconate (NADPH)
   2-Dehydro-L-gulonate + H+ + NADPH -> D-Gluconate + NADP+  (cytosol)
   Genes: yiaE [SBO_3555]

51. 2-dehydro-L-gulonate reductase (NADH)
   2-Dehydro-L-gulonate + H+ + NADH -> L-Idonate + NAD+  (cytosol)
   Genes: yiaE [SBO_3555]

52. 2-dehydro-L-gulonate reductase (NADPH)
   2-Dehydro-L-gulonate + H+ + NADPH -> L-Idonate + NADP+  (cytosol)
   Genes: yiaE [SBO_3555]

53. 2,5-diketo-D-gluconate reductase (NADH)
   2,5-diketo-D-gluconate + H+ + NADH -> 5-Dehydro-D-gluconate + NAD+  (cytosol)
   Genes: yiaE [SBO_3555]

54. 2,5-diketo-D-gluconate reductase (NADPH), EC 1.1.1.215
   2,5-diketo-D-gluconate + H+ + NADPH -> 5-Dehydro-D-gluconate + NADP+  (cytosol)
   Genes: yiaE [SBO_3555]

55. Cytidine hydrolase, EC 3.2.2.3, 3.2.2.8
   Cytidine + H2O -> Cytosine + D-Ribose  (cytosol)
   Genes: yeiK [SBO_2165] or ybeK [SBO_0514] or yaaF [SBO_0029]

56. D(-)-tartrate dehydratase, EC 4.2.1.81
   D-tartrate -> H2O + Oxaloacetate  (cytosol)
   Genes: fumA [SBO_1524]

57. 2,3 dioxo-L-gulonate reductase, EC 1.1.1.130
   2,3-Dioxo-L-gulonate + H+ + NADH -> 3-Dehydro-L-gulonate + NAD+  (cytosol)
   Genes: yiaK [SBO_3583]

58. L-fucose isomerase, EC 5.3.1.3
   L-Fucose <-> L-fuculose  (cytosol)
   Genes: fucI [SBO_2685]

59. L-fuculose 1-phosphate aldolase, EC 4.1.2.17
   L-Fuculose 1-phosphate <-> Dihydroxyacetone phosphate + L-Lactaldehyde  (cytosol)
   Genes: ygbL [SBO_2782] or fucA [SBO_2681]

60. Glycerol-3-phosphate dehydrogenase (NADP), EC 1.1.1.94
   Glycerol 3-phosphate + NADP+ <-> Dihydroxyacetone phosphate + H+ + NADPH  (cytosol)
   Genes: gpsA [SBO_3614]

61. Rhamnulose-1-phosphate aldolase, EC 4.1.2.19
   L-Rhamnulose 1-phosphate <-> Dihydroxyacetone phosphate + L-Lactaldehyde  (cytosol)
   Genes: rhaD [SBO_3920]

62. Lactaldehyde dehydrogenase, EC 1.2.1.22
   H2O + L-Lactaldehyde + NAD+ -> 2 H+ + L-Lactate + NADH  (cytosol)
   Genes: aldA [SBO_1672]

63. 2,3-diaminopropionate amonnia lyase, EC 4.3.1.15
   2,3-diaminopropionate + H2O -> 2 Ammonium + Pyruvate  (cytosol)
   Genes: ygeX [SBO_3113]

64. Fructose-1-phosphate kinase, EC 2.7.1.56
   ATP + D-Fructose 1-phosphate -> ADP + D-Fructose 1,6-bisphosphate + H+  (cytosol)
   Genes: fruK [SBO_2156]

65. Fructoselysine 3-epimerase
   Psicoselysine <-> Fructoselysine  (cytosol)
   Genes: yhfP [SBO_3360]

66. Fructoselysine Kinase
   ATP + Fructoselysine -> ADP + Fructoselysine Phosphate + H+  (cytosol)
   Genes: yhfQ [SBO_3361]

67. Glycerol-2-phosphate phosphatase, EC 3.1.3.19
   Glycerol 2-phosphate + H2O -> Glycerol + Phosphate  (cytosol)
   Genes: suhB [SBO_2557]

68. Glycerol dehydrogenase, EC 1.1.1.6
   Glycerol + NAD+ -> Dihydroxyacetone + H+ + NADH  (cytosol)
   Genes: gldA [SBO_3965]

69. Dihydroxyacetone phosphotransferase, EC 2.7.1.121
   Dihydroxyacetone + Phosphoenolpyruvate -> Dihydroxyacetone phosphate + Pyruvate  (cytosol)
   Genes: SBO_1870 and SBO_1871 and ycgC [SBO_1872] and ptsH [SBO_2439] and ptsI [SBO_2440]

70. Glycerol kinase, EC 2.7.1.30
   ATP + Glycerol -> ADP + Glycerol 3-phosphate + H+  (cytosol)
   Genes: glpK [SBO_3943]

71. Glycerol-3-phosphatase, EC 3.1.3.2, 3.1.3.21
   Glycerol 3-phosphate + H2O -> Glycerol + Phosphate  (cytosol)
   Genes: SBO_0712

72. Glycerol 2-phosphate phosphatase (periplasmic), EC 3.1.3.19
   Glycerol 2-phosphate + H2O -> Glycerol + Phosphate  (periplasm)
   Genes: aphA [SBO_4084]

73. L-galactonate oxidoreductase, EC 1.1.1.
   L-Galactonate + NAD+ -> H+ + NADH + D-Tagaturonate  (cytosol)
   Genes: yjjN [SBO_4418]

74. Glucuronate isomerase (D-galacturonate), EC 5.3.1.12
   D-Galacturonate <-> D-Tagaturonate  (cytosol)
   Genes: uxaC [SBO_2953]

75. Aldose-1-epimerase, EC 5.1.3.3
   Beta D-Galactose -> D-Galactose  (periplasm)
   Genes: galM [SBO_0611]

76. A-galactosidase (melibiose), EC 3.2.1.22
   H2O + Melibiose -> D-Galactose + D-Glucose  (cytosol)
   Genes: melA [SBO_4146]

77. Galactokinase, EC 2.7.1.6
   ATP + D-Galactose <-> ADP + Alpha-D-Galactose 1-phosphate + H+  (cytosol)
   Genes: wcaK [SBO_0872] or galK [SBO_0612]

78. Galactitol-1-phosphate dehydrogenase, EC 1.1.1.251
   Galactitol 1-phosphate + NAD+ <-> H+ + NADH + D-Tagatose 6-phosphate  (cytosol)
   Genes: gatD [SBO_0912]

79. Phosphofructokinase, EC 2.7.1.11, 2.7.1.144, 2.7.1.56
   ATP + D-Tagatose 6-phosphate -> ADP + H+ + D-Tagatose 1,6-biphosphate  (cytosol)
   Genes: pfkA [SBO_3933]

80. Glucarate dehydratase, EC 4.2.1.40
   D-Glucarate -> 5-Dehydro-4-deoxy-D-glucarate + H2O  (cytosol)
   Genes: ygcY [SBO_2669] or ygcX [SBO_2668]

81. 5-dehydro-4-deoxyglucarate aldolase, EC 4.1.2.20
   5-Dehydro-4-deoxy-D-glucarate -> 2-Hydroxy-3-oxopropanoate + Pyruvate  (cytosol)
   Genes: yhaF [SBO_2991]

82. Hydroxypyruvate isomerase, EC 5.3.1.22
   Hydroxypyruvate <-> 2-Hydroxy-3-oxopropanoate  (cytosol)
   Genes: hyi

83. Tartronate semialdehyde reductase, EC 1.1.1.60
   2-Hydroxy-3-oxopropanoate + H+ + NADH <-> (R)-Glycerate + NAD+  (cytosol)
   Genes: yhaE [SBO_2990]

84. Glucuronate isomerase (D-glucuronate), EC 5.3.1.12
   D-Glucuronate <-> D-Fructuronate  (cytosol)
   Genes: uxaC [SBO_2953]

85. Mannonate oxidoreductase, EC 1.1.1.57
   D-Mannonate + NAD+ <-> D-Fructuronate + H+ + NADH  (cytosol)
   Genes: uxuB [SBO_4374]

86. B-galactosidase, EC 3.2.1.23, 3.2.1.108
   H2O + Lactose -> D-Galactose + D-Glucose  (periplasm)
   Genes: bglX [SBO_1012]

87. Lyxose isomerase, EC 5.3.1.-
   L-Lyxose -> L-Xylulose  (cytosol)
   Genes: rhaA [SBO_3921]

88. L-xylulokinase, EC 2.7.1.53
   ATP + L-Xylulose -> ADP + H+ + L-Xylulose 5-phosphate  (cytosol)
   Genes: araB [SBO_0050]

89. Malate decarboxylating oxidoreductase (decarboxylating), EC 1.1.1.83
   D-Malate + NAD+ -> CO2 + NADH + Pyruvate  (cytosol)
   Genes: yeaU [SBO_1288]

90. Maltose O-acetyltransferase, EC 2.3.1.79
   Acetyl-CoA + Maltose <-> Acetyl-maltose + CoA  (cytosol)
   Genes: ylaD [SBO_0359]

91. 2-O-alpha-mannosyl-6-phosphate-D-glycerate hydrolase, EC 3.2.1.170
   H2O + 2(alpha-D-Mannosyl-6-phosphate)-D-glycerate -> (R)-Glycerate + D-Mannose 6-phosphate  (cytosol)
   Genes: mngB

92. Mannose 6-phosphate phosphatase
   H2O + D-Mannose 6-phosphate -> D-Mannose + Phosphate  (cytosol)
   Genes: SBO_0712

93. Hexokinase (D-mannose:ATP), EC 2.7.1.1, 2.7.1.7
   ATP + D-Mannose -> ADP + H+ + D-Mannose 6-phosphate  (cytosol)

94. Phosphomannomutase, EC 5.4.2.8
   D-Mannose 1-phosphate <-> D-Mannose 6-phosphate  (cytosol)
   Genes: cpsG [SBO_0875]

95. D-mannonate hydrolyase, EC 4.2.1.8
   D-Mannonate -> 2-Dehydro-3-deoxy-D-gluconate + H2O  (cytosol)
   Genes: uxuA [SBO_4373]

96. 2-dehydro-3-deoxygluconokinase, EC 2.7.1.45, 2.7.1.178
   2-Dehydro-3-deoxy-D-gluconate + ATP -> 2-Dehydro-3-deoxy-D-gluconate 6-phosphate + ADP + H+  (cytosol)
   Genes: kdgK [SBO_3525]

97. 2-methylisocitrate dehydratase, EC 4.2.1.99
   Cis-2-Methylaconitate + H2O <-> Methylisocitrate  (cytosol)
   Genes: acnB [SBO_0107]

98. Hydroxypyruvate reductase (NADH), EC 1.1.1.26, 1.1.1.29, 1.1.1.81
   H+ + Hydroxypyruvate + NADH -> (R)-Glycerate + NAD+  (cytosol)
   Genes: ycdW [SBO_2035] or yiaE [SBO_3555]

99. Hydroxypyruvate reductase (NADPH), EC 1.1.1.79, 1.1.1.81
   H+ + Hydroxypyruvate + NADPH -> (R)-Glycerate + NADP+  (cytosol)
   Genes: ycdW [SBO_2035] or yiaE [SBO_3555]

100. 2-Oxobutanoate formate lyase, EC 2.3.1.54
   2-Oxobutanoate + CoA -> Formate + Propanoyl-CoA  (cytosol)
   Genes: ((pflA [SBO_2188] and pflB [SBO_2189]) and yfiD [SBO_2611]) or (pflA [SBO_2188] and pflB [SBO_2189]) or (pflA [SBO_2188] and tdcE [SBO_2979])

101. Formyl-CoA Transferase, EC 2.8.3.16
   Formyl-CoA(4-) + Oxalate <-> Formate + Oxalyl-CoA  (cytosol)
   Genes: SBO_2400

102. Oxalyl-CoA decarboxylase, EC 4.1.1.8
   H+ + Oxalyl-CoA -> CO2 + Formyl-CoA(4-)  (cytosol)
   Genes: SBO_2399

103. Propanoyl-CoA: succinate CoA-transferase, EC 2.8.3.1
   Propanoyl-CoA + Succinate -> Propionate (n-C3:0) + Succinyl-CoA  (cytosol)
   Genes: ygfH [SBO_3074]

104. Methylmalonyl-CoA mutase
   Succinyl-CoA -> (S)-Methylmalonyl-CoA  (cytosol)
   Genes: scpA

105. Methylmalonyl-CoA decarboxylase, EC 4.1.1.9, 4.1.1.41
   H+ + (S)-Methylmalonyl-CoA -> CO2 + Propanoyl-CoA  (cytosol)
   Genes: ygfG [SBO_3075]

106. Phosphate acetyltransferase, EC 2.3.1.8, 2.3.1.222
   Phosphate + Propanoyl-CoA -> CoA + Propanoyl phosphate  (cytosol)
   Genes: pta [SBO_2332]

107. Methylmalonyl-CoA mutase, EC 5.4.99.2
   Succinyl-CoA -> (R)-Methylmalonyl-CoA  (cytosol)
   Genes: scpA

108. Phytase (periplasm)
   6 H2O + Myo-Inositol hexakisphosphate -> Myo-Inositol + 6 Phosphate  (periplasm)
   Genes: appA [SBO_2250]

109. Phosphopentomutase 2 (deoxyribose), EC 5.4.2.7
   2-Deoxy-D-ribose 1-phosphate <-> 2-Deoxy-D-ribose 5-phosphate  (cytosol)
   Genes: deoB [SBO_4445]

110. Deoxyribose-phosphate aldolase, EC 4.1.2.4
   2-Deoxy-D-ribose 5-phosphate -> Acetaldehyde + Glyceraldehyde 3-phosphate  (cytosol)
   Genes: deoC [SBO_4443]

111. Aldehyde dehydrogenase (acetaldehyde, NAD), EC 1.2.1.3, 1.2.1.5
   Acetaldehyde + H2O + NAD+ -> Acetate + 2 H+ + NADH  (cytosol)
   Genes: aldH [SBO_1762]

112. Aldehyde dehydrogenase (acetaldehyde, NADP), EC 1.2.1.4, 1.2.1.-, 1.2.1.5
   Acetaldehyde + H2O + NADP+ -> Acetate + 2 H+ + NADPH  (cytosol)
   Genes: aldB [SBO_3588]

113. Ribose 1-phosphokinase
   ATP + Alpha-D-Ribose 1-phosphate -> ADP + H+ + D-Ribose 1,5-bisphosphate  (cytosol)

114. Ribose-1,5-bisphosphokinase, EC 2.7.4.23
   ATP + D-Ribose 1,5-bisphosphate -> ADP + 5-Phospho-alpha-D-ribose 1-diphosphate  (cytosol)
   Genes: phnN [SBO_4120]

115. Ribose 5-phosphate phosphatase
   H2O + Alpha-D-Ribose 5-phosphate -> Phosphate + D-Ribose  (periplasm)
   Genes: aphA [SBO_4084]

116. L-rhamnose isomerase, EC 5.3.1.14
   L-Rhamnose <-> L-Rhamnulose  (cytosol)
   Genes: rhaA [SBO_3921]

117. Rhamnulokinase, EC 2.7.1.5
   ATP + L-Rhamnulose -> ADP + H+ + L-Rhamnulose 1-phosphate  (cytosol)
   Genes: rhaB [SBO_3922]

118. Phosphoglycolate phosphatase, EC 3.1.3.18
   2-Phosphoglycolate + H2O -> Glycolate + Phosphate  (cytosol)
   Genes: gph [SBO_3372]

119. L(+)-tartrate dehydratase, EC 4.2.1.32
   L-tartrate -> H2O + Oxaloacetate  (cytosol)
   Genes: ttdA [SBO_2919] and ttdB [SBO_2920]

120. Taurine dioxygenase, EC 1.14.11.17
   2-Oxoglutarate + O2 + Taurine -> Aminoacetaldehyde + CO2 + H+ + Sulfite + Succinate  (cytosol)
   Genes: tauD [SBO_0262]

121. Trehalose-6-phosphate hydrolase, EC 3.2.1.93, 3.2.1.122
   H2O + Alpha,alpha'-Trehalose 6-phosphate -> D-Glucose 6-phosphate + D-Glucose  (cytosol)
   Genes: treC [SBO_4207]

122. Alpha,alpha-trehalase, EC 3.2.1.28
   H2O + Trehalose -> 2 D-Glucose  (cytosol)
   Genes: treF [SBO_3518]

123. UDPglucose pyrophosphohydrolase, EC 3.6.1.8, 3.6.1.45, 3.6.1.9
   H2O + UDPglucose -> D-Glucose 1-phosphate + 2 H+ + UMP  (periplasm)
   Genes: ushA [SBO_0382]

124. UDP-D-glucuronate pyrophosphohydrolase (periplasm)
   H2O + UDP-D-glucuronate -> D-Glucuronate 1-phosphate + 2 H+ + UMP  (periplasm)
   Genes: ushA [SBO_0382]

125. Glucuronate 1-phosphate phosphatase (periplasm)
   D-Glucuronate 1-phosphate + H2O -> D-Glucuronate + Phosphate  (periplasm)

126. UDP-N-acetyl-D-galactosamine pyrophosphohydrolase (periplasm), EC 3.6.1.45
   H2O + UDP-N-acetyl-D-galactosamine -> N-Acetyl-D-galactosamine 1-phosphate + 2 H+ + UMP  (periplasm)
   Genes: ushA [SBO_0382]

127. N-acetyl-D-galactosamine 1-phosphatase (periplasm), EC 3.1.3.10
   N-Acetyl-D-galactosamine 1-phosphate + H2O -> N-Acetyl-D-galactosamine + Phosphate  (periplasm)

128. UDP-N-acetyl-D-glucosamine pyrophosphohydrolase (periplasm), EC 3.6.1.45
   H2O + UDP-N-acetyl-D-glucosamine -> N-Acetyl-D-glucosamine 1-phosphate + 2 H+ + UMP  (periplasm)
   Genes: ushA [SBO_0382]

129. N-acetyl-D-glucosamine 1-phosphatase (periplasm), EC 3.1.3.10
   N-Acetyl-D-glucosamine 1-phosphate + H2O -> N-Acetyl-D-glucosamine + Phosphate  (periplasm)

130. Uridine hydrolase, EC 3.2.2.3
   H2O + Uridine -> D-Ribose + Uracil  (cytosol)
   Genes: yeiK [SBO_2165] or ybeK [SBO_0514] or yaaF [SBO_0029]

131. UDPgalactose pyrophosphohydrolase, EC 3.6.1.45
   H2O + UDPgalactose -> Alpha-D-Galactose 1-phosphate + 2 H+ + UMP  (periplasm)
   Genes: ushA [SBO_0382]

132. Xylose isomerase, EC 5.3.1.5
   D-Xylose <-> D-Xylulose  (cytosol)
   Genes: xylA [SBO_3573]

133. Xylulokinase, EC 2.7.1.17
   ATP + D-Xylulose -> ADP + H+ + D-Xylulose 5-phosphate  (cytosol)
   Genes: araB [SBO_0050] or xylB [SBO_3572]

134. D Tagatose 1 phosphate kinase
   ATP + D-Tagatose-1-phosphate -> ADP + H+ + D-Tagatose 1,6-biphosphate  (cytosol)
   Genes: pfkB [SBO_1367]

135. 2hh24dd hydratase
   2-Hydroxyhepta-2-4-dienedioate + H2O -> 2,4-Dihydroxyhept-2-enedioate  (cytosol)
   Genes: hpaH [SBO_4408]

136. 2hh24dd hydratase
   2-Hydroxyhepta-2-4-dienedioate + H2O <-> 2,4-Dihydroxyhept-2-enedioate  (cytosol)
   Genes: hpaH [SBO_4408]

137. 2-oxopent-4-enoate hydratase, EC 4.2.1.80
   H2O + 2-Oxopent-4-enoate -> 4-Hydroxy-2-oxopentanoate  (cytosol)
   Genes: hpaH [SBO_4408]

138. L-fucose isomerase, EC 5.3.1.3
   D Arabinose <-> D-Ribulose  (cytosol)
   Genes: fucI [SBO_2685]

139. Gamma-glutamyl-gamma aminobutyric acid dehydrogenase, EC 1.2.1.-
   Gamma-glutamyl-gamma-butyraldehyde + H2O + NADP+ <-> Gamma-glutamyl-gamma aminobutyric acid + 2 H+ + NADPH  (cytosol)
   Genes: aldH [SBO_1762]

140. Gamma-glutamyl-gamma-aminobutyric acid hydrolase, EC 3.5.1.94
   Gamma-glutamyl-gamma aminobutyric acid + H2O -> 4-Aminobutanoate + L-Glutamate  (cytosol)
   Genes: puuD

141. Gamma glutamyl putrescine synthase, EC 6.3.1.11
   ATP + L-Glutamate + Putrescine -> ADP + Gamma-glutamyl-putrescine + H+ + Phosphate  (cytosol)
   Genes: SBO_1765

142. Gamma glutamyl putrescine oxidase
   Gamma-glutamyl-putrescine + H2O + O2 -> Gamma-glutamyl-gamma-butyraldehyde + Hydrogen peroxide + Ammonium  (cytosol)
   Genes: ordL [SBO_1761]

Genes: yfeU, nanA, yrbH, gutQ, yiaE, amyA, malS, bglA, yaaF, nagA, malQ, yhcJ, yhcI, araA, aldH, aldB, yjfR, SBO_1870, SBO_1871, ycgC, ptsH, ptsI, hcaB, nfnB, yafB, yqhE, yeiK, ybeK, fumA, yiaK, deoC, SBO_0712, fucI, ygbL, fucA, ygeX, SBO_2400, fruK, yhfN, yhfP, yhfQ, suhB, aphA, yjjN, gpsA, wcaK, galK, galM, melA, nagB, gatD, puuD, ordL, SBO_1765, ylaD, yhaF, ygcY, ygcX, kdgK, gldA, gntK, glpK, uxaC, bglX, sgaH, aldA, mak, rhaA, mtlD, yeaU, manA, uxuB, mngB, malP, ygfG, scpA, uxuA, acnB, hyi, ycdW, pflA, pflB, yfiD, tdcE, SBO_2399, appA, tdcD, ygfH, yhfW, deoB, cpsG, pfkA, pta, phnN, rbsK, araB, srlD, ulaF, araD, rhaB, rhaD, gph, ttdA, ttdB, yqaB, pgm, tauD, treC, treF, ushA, yhaE, galT, sgaU, galE, xylA, xylB, pfkB, hpaH

Subsystem: Alternate Carbon Metabolism